Pathway: AMP biosynthesis via salvage pathway
Organism: Bordetella pertussis (strain Tohama I / ATCC BAA-589 / NCTC 13251)

Class: Purine metabolism

Sub-pathway: AMP from ADP
Step 1 of 1: Adenylate kinase, gene adk (BP2769), UniProt P0DKX8, EC 2.7.4.3
  AMP + ATP = 2 ADP [RHEA:12973]
  Location: Cytoplasm
  Evidence for the pathway: by sequence model

Sub-pathway: AMP from adenine
Step 1 of 1: Adenine phosphoribosyltransferase, gene apt (BP0264), UniProt Q7W089, EC 2.4.2.7
  AMP + diphosphate = 5-phospho-alpha-D-ribose 1-diphosphate + adenine [RHEA:16609]
  Location: Cytoplasm
  Evidence for the pathway: by sequence model
